9 reactions in ModelSEED biochemistry, ordered through shared intermediates.

1. L-2,4-diaminobutyrate:2-oxoglutarate 4-aminotransferase (rxn04786): L-Glutamate + L-Aspartate4-semialdehyde <=> 2-Oxoglutarate + L-2,4-Diaminobutyrate. EC 2.6.1.-, 2.6.1.76
2. L-2,4-diaminobutanoate carboxy-lyase (rxn07465): H+ + L-2,4-Diaminobutyrate => CO2 + 1,3-Propanediamine. EC 4.1.1.86
3. RXN-682.c (rxn24203): NADPH + O2 + 1,3-Propanediamine => H2O + NADP + N4-hydroxy-1-aminopropane. EC 1.14.13.M65
4. RXN-683.c (rxn24204): Acetyl-CoA + N4-hydroxy-1-aminopropane <=> CoA + N4-acetyl-N4-hydroxy-1-aminopropane. EC 2.3.1.M54
5. RXN-684.c (rxn24205): Citrate + 2 N4-acetyl-N4-hydroxy-1-aminopropane <=> 2 H2O + rhizobactin 1021 core
6. RXN-685.c (rxn24206): rhizobactin 1021 core + a-lipid-moiety <=> (E)-4-[[3-(acetylhydroxyamino)propyl]-amino]-2-hydroxy-2-[2-[3-[hydroxy(1-oxo-2-decenyl)amino]propyl]amino]-2-oxoethyl]-4-oxobutanoic acid
7. unnamed reaction (rxn42952): H2O + (E)-4-[[3-(acetylhydroxyamino)propyl]-amino]-2-hydroxy-2-[2-[3-[hydroxy(1-oxo-2-decenyl)amino]propyl]amino]-2-oxoethyl]-4-oxobutanoic acid => H+ + octanoate + rhizobactin 1021 core
8. unnamed reaction (rxn44948): ATP + N4-acetyl-N4-hydroxy-1-aminopropane + (citryl)-N-(3-aminopropyl)-N-hydroxyacetamide <=> PPi + AMP + H+ + rhizobactin 1021 core. dG'0 -7.8 +/- 0.5 kcal/mol (eQuilibrator)
9. unnamed reaction (rxn41215): ATP + Citrate + N4-acetyl-N4-hydroxy-1-aminopropane <=> PPi + AMP + H+ + (citryl)-N-(3-aminopropyl)-N-hydroxyacetamide. dG'0 -7.6 +/- 0.7 kcal/mol (eQuilibrator)

The MetaCyc pathway above is rhizobactin 1021 biosynthesis.
Classes: Siderophore Biosynthesis; Secondary Metabolite Biosynthesis